(S)-tetrahydropapaverine (cpd33344) in ModelSEED biochemistry

formula C20H26NO4, charge 1, mass 344.43; SMILES COc1ccc(C[C@@H]2[NH2+]CCc3cc(OC)c(OC)cc32)cc1OC; InChIKey YXWQTVWJNHKSCC-INIZCTEOSA-O

MetaCyc CPD-15798

Formed in:
- S-Adenosyl-L-methionine + (S)-norlaudanine <=> S-Adenosyl-homocysteine + H+ + (S)-tetrahydropapaverine (rxn40872)
- Laudanosine => (S)-tetrahydropapaverine (rxn47533)
Consumed in:
- Acceptor + (S)-tetrahydropapaverine <=> H+ + Donor-H2 + dihydropapaverine (rxn45436)